desmosterol(in) + ATP + H2O = desmosterol(out) + ADP + phosphate + H(+)
Rhea reaction RHEA:67932

Left side:
- desmosterol (inside): CHEBI:17737; formula C27H44O, charge 0; SMILES CC(C)=CCC[C@@H](C)[C@H]1CC[C@H]2[C@@H]3CC=C4C[C@@H](O)CC[C@]4(C)[C@H]3CC[C@]12C
- ATP [ATP(4−)]: CHEBI:30616; formula C10H12N5O13P3, charge -4; SMILES Nc1ncnc2c1ncn2[C@@H]1O[C@H](COP(=O)([O-])OP(=O)([O-])OP(=O)([O-])[O-])[C@@H](O)[C@H]1O
- H2O [water]: CHEBI:15377; formula H2O, charge 0; SMILES O
Right side:
- desmosterol (outside): CHEBI:17737; formula C27H44O, charge 0; SMILES CC(C)=CCC[C@@H](C)[C@H]1CC[C@H]2[C@@H]3CC=C4C[C@@H](O)CC[C@]4(C)[C@H]3CC[C@]12C
- ADP [ADP(3−)]: CHEBI:456216; formula C10H12N5O10P2, charge -3; SMILES Nc1ncnc2c1ncn2[C@@H]1O[C@H](COP(=O)([O-])OP(=O)([O-])[O-])[C@@H](O)[C@H]1O
- phosphate [hydrogenphosphate]: CHEBI:43474; formula HO4P, charge -2; SMILES O=P([O-])([O-])O
- H(+) [hydron]: CHEBI:15378; formula H, charge 1; SMILES [H+]
Reaction SMILES (left to right): [H][C@@]12C/C=C3/C[C@@H](O)CC[C@]3(C)[C@@]1([H])CC[C@@]1(C)[C@@]2([H])CC[C@]1([H])[C@H](C)CCC=C(C)C.NC1=NC=NC2=C1N=CN2[C@@H]1O[C@H](COP(=O)([O-])OP(=O)([O-])OP(=O)([O-])[O-])[C@@H](O)[C@H]1O.[H]O[H]>>[H][C@@]12C/C=C3/C[C@@H](O)CC[C@]3(C)[C@@]1([H])CC[C@@]1(C)[C@@]2([H])CC[C@]1([H])[C@H](C)CCC=C(C)C.NC1=NC=NC2=C1N=CN2[C@@H]1O[C@H](COP(=O)([O-])OP(=O)([O-])[O-])[C@@H](O)[C@H]1O.O=P([O-])([O-])O.[H+]
Status: approved, transport across a membrane, chemically balanced.

Enzymes curated in Swiss-Prot (3 proteins, 3 organisms):
- Mus musculus (Mouse): Abcg4, ATP-binding cassette subfamily G member 4 (Q91WA9; physiological direction left-to-right; experimental; PMID:18039927)
- Homo sapiens (Human): ABCG4, ATP-binding cassette sub-family G member 4 (Q9H172; physiological direction left-to-right; by similarity)
- Rattus norvegicus (Rat): Abcg4, ATP-binding cassette subfamily G member 4 (D3ZCM3; physiological direction left-to-right; by similarity)

Literature: PMID:18039927
